Type: protein
Organism: Homo sapiens

Curated causal relations that act on it:
1. LATS1 (Serine/threonine-protein kinase LATS1) stabilizes [this protein] by phosphorylation at Ser175 (QGHVRSLsERLMQMS).
  Evidence (PMID 24101513): Here low serum and high LATS1 activity are found to enhance the levels of the 130-kDa isoform of [this protein] (Amot130) through phosphorylation by LATS1/2 at serine 175, which then forms a binding site for 14-3-3. Such phosphorylation, in turn, enables the ubiquitin ligase atrophin-1 interacting protein (AIP)4 to bind, ubiquitinate, and stabilize Amot130
2. LATS2 (Serine/threonine-protein kinase LATS2) stabilizes [this protein] by phosphorylation at Ser175 (QGHVRSLsERLMQMS).
  Evidence (PMID 24101513): Here low serum and high LATS1 activity are found to enhance the levels of the 130-kDa isoform of [this protein] (Amot130) through phosphorylation by LATS1/2 at serine 175, which then forms a binding site for 14-3-3. Such phosphorylation, in turn, enables the ubiquitin ligase atrophin-1 interacting protein (AIP)4 to bind, ubiquitinate, and stabilize Amot130
3. WWP1 (NEDD4-like E3 ubiquitin-protein ligase WWP1) stabilizes [this protein] by ubiquitination.
  Evidence (PMID 24101513): Here low serum and high LATS1 activity are found to enhance the levels of the 130-kDa isoform of [this protein] (Amot130) through phosphorylation by LATS1/2 at serine 175, which then forms a binding site for 14-3-3. Such phosphorylation, in turn, enables the ubiquitin ligase atrophin-1 interacting protein (AIP)4 to bind, ubiquitinate, and stabilize Amot130

Regulated entity: AMOT
Identifier: Q4VCS5
Protein name: Angiomotin